Pathway figure: Recent advances on small molecules in osteogenic differentiation of stem cells and the underlying signaling pathways
Paper: Recent advances on small molecules in osteogenic differentiation of stem cells and the underlying signaling pathways. Armin Ahmadi, et al. Stem Cell Res Ther. 2022;13:518. PMC9652959, F4
Automatic matches of the figure's words to Homo sapiens gene names (unchecked): TRAF6, JUN, FOS, MITF, RHO, BMI1, SUFU

Caption: 1. Osteoprotegerin (OPG) inhibits binding of RANKL to RANK. RANKL-RANK binding results in trimerization of the receptor. This, in turn triggers activation of tumor necrosis factor receptor-associated factor (TRAF)-6 and activation of the subsequent pathways. All of the above-mentioned steps are necessary for osteoclast differentiation. High concentrations of OPG result in inhibition of the pathway and thus negatively regulate osteoclast differentiation []. 2. Rho is a family of proteins which act in actin polymerization. Activation of this pathway results in activation of Rho-associated coiled coil-containing protein kinase (ROCK) and mammalian Diaphanous (mDia). Furthermore, ROCK is known as the phosphorylator of LIM motif-containing protein kinase (LIMK). LIMK is strongly associated with bone mass and osteoblast differentiation. Therefore, initiation of Rho signaling pathway positively regulates osteogenic differentiation. 3. Molecules that activate the hedgehog signaling pathway bind to patched receptor (PTCH). Without the presence of hedgehog ligands, The PTCH inhibits Smoothened (SMO). Ligand-PTCH binding results in Termination of this inhibition. Followed by this, glioma-associated oncogene transcription factor (GLI) is released and translocated into the nucleus which increases transcription of target genes []. 4. Sirt1 is a deacetylator of various transcription factors. FOXO3A is one of the transcription factors it acetylates. FOXO3A is a key regulator of stress resistance gene transcription which also mediates osteogenic differentiation. Another downstream pathway of Sirt1 is Bmi-1. Sirt1 activation has been found to result in increased binding of Sirt1 and Bmi-1 and thus contributing to osteogenic gene expression
